Caption: Five-pronged therapeutic strategies targeting the gut-bone axis to restore skeletal homeostasis. ① High-fiber diets yield microbiota-derived short-chain fatty acids (SCFAs) that activate G Protein-Coupled Receptor (GPR)41/43, enhancing calcium absorption and osteogenesis while suppressing osteoclastogenesis. ② Prebiotics (e.g., inulin) amplify SCFA production, promoting intestinal epithelial proliferation to increase absorptive surface area and expand beneficial bacteria.③ Probiotics (e.g., Lactobacillus) directly inhibit pathogenic bacteria, reduce pro-inflammatory cytokines (TNF-α/IL-6), and block RANKL-NFATc1 signaling to limit T-cell migration to bone marrow and bone resorption. ④ Fecal microbiota transplantation (FMT) restores microbial balance by elevating beneficial taxa and suppressing harmful bacteria, augmenting Treg cells to resolve inflammation-driven bone loss. ⑤ Traditional Chinese Medicine (TCM) activates the Wnt/β-catenin pathway and VEGF-mediated intra-bone angiogenesis to stimulate osteogenesis, while inhibiting NF-κB and reactive oxygen species (ROS) to mitigate oxidative stress and resorption. These interventions collectively remodel the bone microenvironment through immunometabolic crosstalk.↑: Promotes/increases; ⊥: Inhibits/decreases
Paper: Multi-omics reveals circadian regulation of bone homeostasis by gut microbiota metabolites: mechanisms and chronotherapeutic implications. Mingdong Liu, et al. Front Immunol. 2026 May 28;16(NA). PMC13260651, F6
Pathway figure: Five-pronged therapeutic strategies targeting the gut-bone axis to restore skeletal homeostasis
